HAX1
Type: protein
Organism: Homo sapiens
Identifier: O00165
Protein name: HCLS1-associated protein X-1

Curated causal relations that act on it:
- PRKCD (Protein kinase C delta type) destabilizes HAX1 by phosphorylation at Ser210 (QPKSYFKsISVTKIT).
  Evidence (PMID 25419709; Mus musculus, MEF cell): FBXO25 encodes an orphan F-box protein that determines the substrate specificity of the SCF (SKP1-CUL1-F-box)(FBXO25) ubiquitin ligase complex. An unbiased screen uncovered the prosurvival protein HCLS1-associated protein X-1 (HAX-1) as the bona fide substrate of FBXO25 that is targeted after apoptotic stresses. Protein kinase Cdelta (PRKCD) initiates this process by phosphorylating FBXO25 and HAX-1, thereby spatially directing nuclear FBXO25 to mitochondrial HAX-1. Accordingly, PRKCD-induced phosphorylation of Hax-1 at Ser210 and Fbxo25 at Ser178 was associated with decreased expression of Hax-1 in control cells,
- FBXO25 (F-box only protein 25) destabilizes HAX1 by ubiquitination.
  Evidence (PMID 25419709; Mus musculus, MEF cell): FBXO25 encodes an orphan F-box protein that determines the substrate specificity of the SCF (SKP1-CUL1-F-box)(FBXO25) ubiquitin ligase complex. An unbiased screen uncovered the prosurvival protein HCLS1-associated protein X-1 (HAX-1) as the bona fide substrate of FBXO25 that is targeted after apoptotic stresses. Protein kinase Cdelta (PRKCD) initiates this process by phosphorylating FBXO25 and HAX-1, thereby spatially directing nuclear FBXO25 to mitochondrial HAX-1.